# SLCO family of organic anion transporting polypeptides
Class: transporter

Members:
- OATP1A2: SLCO1A2 (solute carrier organic anion transporter family member 1A2)
- OATP1B1: SLCO1B1 (solute carrier organic anion transporter family member 1B1)
- OATP1B3: SLCO1B3 (solute carrier organic anion transporter family member 1B3)
- OATP1C1: SLCO1C1 (solute carrier organic anion transporter family member 1C1)
- OATP2A1: SLCO2A1 (solute carrier organic anion transporter family member 2A1)
- OATP2B1: SLCO2B1 (solute carrier organic anion transporter family member 2B1)
- OATP3A1: SLCO3A1 (solute carrier organic anion transporter family member 3A1)
- OATP4A1: SLCO4A1 (solute carrier organic anion transporter family member 4A1)
- OATP4C1: SLCO4C1 (solute carrier organic anion transporter family member 4C1)
- OATP5A1: SLCO5A1 (solute carrier organic anion transporter family member 5A1)
- OATP6A1: SLCO6A1 (solute carrier organic anion transporter family member 6A1)